# YtcD regulon

Organism: Bacillus subtilis subsp. subtilis str. 168
Source: RegPrecise 3
Regulator type: Transcription factor
Regulation mode: activator
Size: 3 genes in 2 operons
Method: comparative genomics reconstruction; positions are relative to the first gene's start codon

Regulated operons:
Operon ytbD-ytbE
  Site: CAAAGTACGTACTTTT at -138 (score 6)
  ytbD (BSU29040): Putative transporter, MFS family
  ytbE (BSU29050): Putative aldo/keto reductase
Operon ytcD
  Site: AAAAGTACGTACTTTG at -61 (score 6)
  ytcD (BSU29030): Transcriptional regulator, HxlR family

Regulator family: HxlR
Regulator locus tag: BSU29030
Regulog: YtcD - Bacillales
